Muscimol
Drosophila simulans, Comparative Toxicogenomics Database, MeSH D009118

Interactions in context:
- Muscimol inhibits the reaction [1-(4-ethynylphenyl)-4-propyl-2,6,7-trioxabicyclo(2.2.2)octane binds to RDL protein] (PMID 7885191)
